N-acetylneuraminate degradation in Mycoplasma mycoides subsp. mycoides SC (strain CCUG 32753 / NCTC 10114 / PG1)

Class: Amino-sugar metabolism

Sub-pathway: D-fructose 6-phosphate from N-acetylneuraminate
Step 3 of 5: N-acetylmannosamine-6-phosphate 2-epimerase, gene nanE (MSC_0555), UniProt Q6MT55, EC 5.1.3.9
  an N-acyl-D-mannosamine 6-phosphate => an N-acyl-D-glucosamine 6-phosphate [RHEA:23932]
  aldehydo-N-acetyl-D-mannosamine 6-phosphate => N-acetyl-D-glucosamine 6-phosphate [RHEA:25257]
  Function: Epimerase involved in the degradation of sialic acid. Converts N-acetylmannosamine-6-phosphate (ManNAc-6-P) to N-acetylglucosamine-6-phosphate (GlcNAc-6-P).
  Evidence for the pathway: by sequence model
Step 5 of 5: Glucosamine-6-phosphate deaminase, gene nagB (MSC_0821), UniProt Q6MSF4, EC 3.5.99.6
  alpha-D-glucosamine 6-phosphate + H2O = beta-D-fructose 6-phosphate + NH4(+) [RHEA:12172]
  Evidence for the pathway: by sequence model
